Pathway figure: Embryonic Programs in Cancer and Metastasis—Insights From the Mammary Gland
Paper: Embryonic Programs in Cancer and Metastasis—Insights From the Mammary Gland. May Yin Lee. Front Cell Dev Biol. 2022;10:938625. PMC9277484, F3
Automatic matches of the figure's words to Homo sapiens gene names (unchecked): PTCH1, GLI3, SUFU, EDA, EDAR, SMO, ERBB4, FGF10, IGF1R, NRG3, IRS1, IRS2, BMP4

Caption: Signaling pathways in the embryonic mammary gland. Cartoon depicting major signaling pathways that are critical during embryonic mammary gland development. (A) Hedgehog signaling. Although Hh ligands are expressed in the MRs, Hedgehog signaling is in the inactivated state. GLI is maintained in the repressor form to repress the transcription of Hh target genes. (B) FGF signaling. FGF10 binding to its main receptor, FGFR2B triggers receptor dimerization, phosphorylation and the activation of diverse downstream pathways. (C) IGF1R signaling. Ligand binding activates the receptor kinase, leading to receptor autophosphorylation, and tyrosine phosphorylation of multiple signaling adapter proteins including, the insulin receptor substrates (IRS1/2). (D) PTHRP signaling. PTHRP binding to the G-coupled receptor PTHR1 activates AC and PLC downstream signaling. (E) BMP signaling. Binding of ligand to the receptor complex stimulates BMPR autophosphorylation and phosphorylation of downstream substrates. BMP4 may interact with PTHRP signaling to facilitate epithelial-mesenchymal cross talk. (F) EDA-EDAR signaling. EDA binding to EDAR triggers downstream NF-kB signaling. (G) NRG3-ERBB4 signaling. NRG binding triggers receptor dimerization and activation of receptor tyrosine kinase domain and downstream signaling. (H) NOTCH signaling. Ligand binding triggers the cleavage of N1ICD which activates downstream signaling. (I) Hormone signaling. Binding of hormones such as estrogen or progesterone to their cognate hormone receptor (HR) promotes internalization of the hormone-receptor complex. Homo- or heterodimer formation ensues followed by translocation into the nucleus and binding to DNA response elements and transcription or repression of target genes. Only relevant components of each signaling pathway in embryonic mammary gland development are depicted. Genes highlighted in red denote genes that give rise to aberrant embryonic mammary gland phenotypes when deleted or overexpressed. P denotes phosphorylation events. Figure created with BioRender.
